LINC00681 (Homo sapiens): relations recorded in Comparative Toxicogenomics Database

LINC00681 is affected by Aflatoxin B2 alpha [PMID 30157460]; Lactic Acid [PMID 30851411]; benzo[a]pyrene [PMID 30157460].